Text mining of the figure suggests these Homo sapiens genes: PTEN, PGF, EGFR, SRC, IMPACT, GSKIP

Caption: The congenital heart defect BioCore (CHD-BioCore): strategy and frame work. Illustration of the strategic framework for the CHD BioCore: (1) Proper delineation of the phenotypic spectrum of CHDs. (2) Defining the molecular genotype/phenotype by combining whole-exome sequencing (WES) and transcriptome analysis. (3) Integration of phenotypic and molecular datasets to identify distinct molecular function networks associated with CHD phenotypes. (4) Integration of genomic data by mapping the putative variants to the molecular networks for mutation prioritization or pathway identification. (5) Mechanistic validation in relevant disease models and human induced pluripotent stem cells (iPSCs) for translational application.
Paper: A Path to Implement Precision Child Health Cardiovascular Medicine. Marlin Touma, et al. Front Cardiovasc Med. 2017;4:36. PMC5451507, F2
Pathway figure: Congenital heart defect BioCore (CHD-BioCore): strategy and frame work
